Kinetic measurements of one enzymatic reaction
Citrus sinensis: (R)-limonene synthase (EC 4.2.3.20), A0A1C9J6A7. Source: Functional and Structural Characterization of a (+)-Limonene Synthase from Citrus sinensis (PMID 28272875).
  forward direction; cofactor Mn2+; rate law Michaelis-Menten; recombinant; concentration(Mn2+) 0.0004 M, concentration(unknown compound) 2e-08 M, concentration(Geranyl diphosphate) 1e-06 to 0.0002 M, Km(Geranyl diphosphate) 1.31e-05 ± 6e-07 M, kcat 0.186 ± 0.002 s^-1
  forward direction; cofactor Mg2+; rate law Michaelis-Menten; recombinant; concentration(Geranyl diphosphate) 1e-06 to 0.0002 M, concentration(unknown compound) 2e-08 M, kcat 0.118 ± 0.005 s^-1, Km(Geranyl diphosphate) 3.5e-05 ± 6e-06 M, concentration(Mg2+) 0.0004 M
  forward direction; cofactor Mn2+
Citrus sinensis: (R)-limonene synthase (EC 4.2.3.20), A0A1C9J6A7. Source: Structural Characterization of Early Michaelis Complexes in the Reaction Catalyzed by (+)-Limonene Synthase from Citrus sinensis Using Fluorinated Substrate Analogues (PMID 28272876).
  forward direction; cofactor Mn2+; rate law Michaelis-Menten; recombinant; kcat/Km(Geranyl diphosphate) 1.4e+04 M^-1 s^-1, Km(Geranyl diphosphate) 1.31e-05 ± 6e-07 M, kcat 0.186 ± 0.002 s^-1, concentration(unknown compound) 2e-08 M, concentration(Mn2+) 0.0004 M
  forward direction; inhibited by 2-Fluorogeranyl diphosphate; cofactor Mn2+; rate law Competitive inhibition; recombinant; concentration(2-Fluorogeranyl diphosphate) 0 to 2e-05 M, concentration(Mn2+) 0.0004 M, concentration(Geranyl diphosphate) 5e-06 to 0.0015 M, Ki(2-Fluorogeranyl diphosphate) 2.4e-06 ± 5e-07 M
  forward direction; inhibited by 2-Fluoroneryl diphosphate; cofactor Mn2+; rate law Competitive inhibition; recombinant; concentration(Mn2+) 0.0004 M, concentration(Geranyl diphosphate) 5e-06 to 0.0015 M, Ki(2-Fluoroneryl diphosphate) 3.95e-05 ± 5.2e-06 M, concentration(2-Fluoroneryl diphosphate) 0 to 0.0002 M

Reaction: Geranyl diphosphate <-> Diphosphate + (+)-Limonene (SABIO-RK)
Pathways: Biosynthesis of secondary metabolites; Metabolic pathways; Monoterpenoid biosynthesis
KEGG Reaction: R06120